All-trans-retinal-RALBPs (cpd22352) in ModelSEED biochemistry

formula C20H28OR, charge 0; SMILES *~O=C/C=C(C)/C=C/C=C(C)/C=C/C1=C(C)CCCC1(C)C

Synonyms: an all-trans-retinal-[retinal-binding protein]

MetaCyc All-trans-retinal-RALBPs

Formed in:
- 11C-Retinal-RALBPs + Metarhodopsins-II <=> All-trans-retinal-RALBPs + Rhodopsins (rxn23611)
Consumed in:
- All-trans-retinal-RALBPs + Metaretinochromes <=> 11C-Retinal-RALBPs + Retinochromes (rxn23610)